MNXR171507: reaction in the MetaNetX namespace

Reaction: UTP (MNXM1101474) + ATP (MNXM3) = 2 diphosphate (MNXM11) + 3',3'-cUAMP (MNXM747361)
Mass and charge balanced.
Compounds:
- UTP (MNXM1101474; chebi:46398), C9H11N2O15P3, charge -4, SMILES O=C1C=CN([C@@H]2O[C@H](COP(=O)([O-])OP(=O)([O-])OP(=O)([O-])[O-])[C@@H](O)[C@H]2O)C(=O)N1
- ATP (MNXM3; chebi:30616), C10H12N5O13P3, charge -4, SMILES NC1=NC=NC2=C1N=CN2[C@@H]1O[C@H](COP(=O)([O-])OP(=O)([O-])OP(=O)([O-])[O-])[C@@H](O)[C@H]1O
- diphosphate (MNXM11; chebi:33019), HO7P2, charge -3, SMILES [H]OP(=O)([O-])OP(=O)([O-])[O-]
- 3',3'-cUAMP (MNXM747361; chebi:143809), C19H21N7O14P2, charge -2, SMILES NC1=NC=NC2=C1N=CN2[C@@H]1O[C@@H]2COP(=O)([O-])O[C@H]3[C@@H](O)[C@H](N4C=CC(=O)NC4=O)O[C@@H]3COP(=O)([O-])O[C@H]2[C@H]1O

The same reaction in each source database:
- Rhea 60456: UTP + ATP = 3',3'-cUAMP + 2 diphosphate
